L-serine biosynthesis in Pectobacterium carotovorum subsp. carotovorum (strain PC1)

Class: Amino-acid biosynthesis

Sub-pathway: L-serine from 3-phospho-D-glycerate
Step 2 of 3: Phosphoserine aminotransferase, gene serC (PC1_1732), UniProt C6DF64, EC 2.6.1.52
  O-phospho-L-serine + 2-oxoglutarate = 3-phosphooxypyruvate + L-glutamate [RHEA:14329]
  4-(phosphooxy)-L-threonine + 2-oxoglutarate = (R)-3-hydroxy-2-oxo-4-phosphooxybutanoate + L-glutamate [RHEA:16573]
  Cofactors: pyridoxal 5'-phosphate
  Location: Cytoplasm
  Evidence for the pathway: by sequence model
